Pathway figure: MicroRNA-mediated regulation of immune responses in common bacterial infections
Paper: MicroRNAs as Orchestrators of Immune Responses to Bacterial Infection. Lingjie Li, et al. Microorganisms. 2026 Mar;14(3). PMC13029233, F2
Possible Homo sapiens genes, matched automatically to the figure's text: TLR5, TRAF6, EPHA2, SOCS1, SOCS3, SIRT6, TLR2, TLR4, HP

Caption: MicroRNA-mediated regulation of immune responses in common bacterial infections. This schematic illustrates representative microRNA-regulated signaling pathways involved in host immune responses to Salmonella (S), Listeria monocytogenes (LM), Mycobacterium tuberculosis (MTB), and Helicobacter pylori (HP). Specific miRNAs modulate key innate and adaptive immune pathways, including TLR/NF-κB signaling, cytokine production (IL-1β, IL-6, TNF-α), metabolic reprogramming, and T-cell differentiation. Through targeting transcription factors, signaling adaptors, and metabolic regulators, miRNAs fine-tune inflammatory intensity, immune cell activation, and host pathogen interactions during bacterial infection
